EC 3.1.3.37: sedoheptulose-bisphosphatase (BRENDA) (part 2 of 3)
Reaction: sedoheptulose 1,7-bisphosphate + H2O = sedoheptulose 7-phosphate + phosphate

Ki:
- 0.7 mM for Ca2+; Triticum aestivum [Woodrow 1982a]

KM:
- 0.013 mM for sedoheptulose 1,7-bisphosphate; Pisum sativum, Triticum aestivum [Marques 1987, Woodrow 1982b]
- 0.013 mM for sedoheptulose 1,7-bisphosphate (without phosphate); Triticum aestivum [Woodrow 1983]
- 0.014 mM for sedoheptulose 1,7-bisphosphate (at pH 8.2, in presence of 10 mM Mg2+); Triticum aestivum [Woodrow 1982a]
- 0.0175 mM for sedoheptulose 1,7-diphosphate (with 5 mM phosphate); Triticum aestivum [Woodrow 1983]
- 0.0335 mM for sedoheptulose 1,7-diphosphate (with 10 mM phosphate); Triticum aestivum [Woodrow 1983]
- 0.05 mM for sedoheptulose 1,7-diphosphate (reduced enzyme); Spinacia oleracea [Cadet 1988a]
- 0.24 mM for sedoheptulose 1,7-bisphosphate (in 50 mM Tris/HCl, pH 8.0, 15 mM MgCl2, 10 mM dithiothreitol, at 289°C); Synechocystis sp. [Feng 2014]
- 0.38 mM for fructose 1,6-diphosphate (reduced enzyme); Spinacia oleracea [Cadet 1988a]
- 0.42 mM for sedoheptulose 1,7-diphosphate (oxidized enzyme); Spinacia oleracea [Cadet 1988a]
- 0.6 mM for fructose 1,6-diphosphate (oxidized enzyme); Spinacia oleracea [Cadet 1988a]
- 1 mM for sedoheptulose 1,7-bisphosphate (at pH 6.0); Cyberlindnera jadinii [Pontremoli 1975, Traniello 1971]

kcat:
- 0.42 s-1 for fructose 1,6-diphosphate (oxidized enzyme); Spinacia oleracea [Cadet 1988a]
- 0.84 s-1 for sedoheptulose 1,7-diphosphate (oxidized enzyme); Spinacia oleracea [Cadet 1988a]
- 21 s-1 for fructose 1,6-diphosphate (reduced enzyme); Spinacia oleracea [Cadet 1988a]
- 4.2 s-1 for sedoheptulose 1,7-bisphosphate (in 50 mM Tris/HCl, pH 8.0, 15 mM MgCl2, 10 mM dithiothreitol, at 289°C); Synechocystis sp. [Feng 2014]
- 81 s-1 for sedoheptulose 1,7-diphosphate (reduced enzyme); Spinacia oleracea [Cadet 1988a]

kcat/KM:
- 17.5 mM-1 s-1 for sedoheptulose 1,7-bisphosphate (in 50 mM Tris/HCl, pH 8.0, 15 mM MgCl2, 10 mM dithiothreitol, at 289°C); Synechocystis sp. [Feng 2014]

Specific activity:
- enzyme activity in transgenic lines of Nicotiana tabacum; Chlamydomonas sp. W80 [Tamoi 2006]
- enzyme activity in wild-type plants and transgenic lines expressing the enzyme from Chlamydomonas sp. W80, photosynthetic activity in wild-type and transgenic plants, overview; Nicotiana tabacum [Tamoi 2006]
- 0.224 µmol/min/mg (leaf enzyme extract); Arabidopsis thaliana [Tamoi 2005]
- 11.5 µmol/min/mg; Cyberlindnera jadinii [Pontremoli 1975, Traniello 1971]
- 28.6 µmol/min/mg; Zea mays [Nishizawa 1981]
- 3.5 µmol/min/mg (substrate fructose 1,6-bisphosphate, pH 8.3, 22°C); Spinacia oleracea [Seuter 2002]
- 4.25 µmol/min/mg; Triticum aestivum [Woodrow 1982a]
- 7.15 µmol/min/mg (recombinant enzyme in the soluble fraction of Escherichia coli); Chlamydomonas sp. W80 [Tamoi 2005]
- 70 µmol/min/mg; Spinacia oleracea [Cadet 1987]

Function:
- active-site residue are Asp33, Glu57, Glu100, Thr102, Tyr131, Lys134, Arg176, Arg178, Asp198, Asp200, and Glu225; Thermosynechococcus vestitus [Cotton 2015]
- enzyme-overexpressing Nicotiana tabacum plants show greater carbon assimilation and electron transport rates compared to non-transfected plants, phenotype, overview; Arabidopsis thaliana [Rosenthal 2011]
- evolution (the FBP/SBPase found in Thermosynechococcus elongatus is a type II FBPase, a member of the larger Li+-sensitive phosphatase superfamily. It shares 80% sequence identity with the Synechocystis sp. PCC 6803 FBP/SBPase); Thermosynechococcus vestitus [Cotton 2015]
- malfunction (overexpression of bifunctional fructose-1,6-bisphosphatase/sedoheptulose-1,7-bisphosphatase (BiBPase) alters the carbon partitioning to extracellular carbohydrate. It induces carbohydrate partitioning which is significantly different from that in the wild-type and more towards extracellular carbohydrate and less towards glycogen. The activities of aldolase and ribulose-1,5-bisphosphate carboxylase/oxygenase (RuBisCO) are enhanced by overexpression of BiBPase compared to wild-type, while glucose 6-phosphate dehydrogenase activity is decreased. Overexpression of BiBPase leads to enhanced cell size and photosynthetic O2 evolution. Overexpression of BiBPase in Synechococcus sp. PCC 7002 confers faster growth under elevated [CO2] and light conditions, but not under conditions where the amount of either light or CO2 is limiting); Synechococcus sp. PCC 7002 [De Porcellinis 2018]
- metabolism (Sedoheptulose-1,7-bisphosphatase is a key enzyme in the photosynthetic carbon reduction cycle, i.e. Calvin cycle); Cucumis sativus [Wang 2011]
- physiological function (bifunctional enzyme FBP/SBPase is unique in that it catalyses two separate reactions in the Calvin cycle, both of which are catalysed by separate enzymes in plants. The reactions catalysed by FBP/SBPase are important for Calvin cycle flux, as indicated by their high predicted metabolic control coefficients); Thermosynechococcus vestitus [Cotton 2015]
- physiological function (construction of transgenic Arabidopsis thaliana plants with altered combinations of sedoheptulose 1,7-bisphosphatase (SBPase), fructose 1,6-bisphosphate aldolase (FBPA) and glycine decarboxylase-H protein (GDC-H). Increasing the levels of the three corresponding proteins, either independently or in combination, significantly increases the quantum efficiency of photosystem PSII. Lines over-expressing SBPase and FBP display an increase in the maximum efficiency of CO2 fixation. The co-expression of GDC-H with SBPase and FBPA results in a cumulative positive impact on leaf area and biomass); Arabidopsis thaliana [Simkin 2017]
- physiological function (expression of enzyme in Euglena gracilis cells to enhance its photosynthetic activity. The cell volume of the transgenic cell line is significantly larger than that of wild-type cells under normal growth conditions and the photosynthetic activity is significantly higher than that of wild type under high light and high CO2, resulting in enhanced biomass production. The accumulation of paramylon is increased. Transgenic cell lines grown under high light and high CO2 and placed on anaerobiosis show approximately 13- to 100fold higher productivity of wax esters than in wild-type cells); Synechococcus elongatus [Ogawa 2015]
- physiological function (expression of sedoheptulose-1,7-bisphosphatase in Dunaliella bardawil leads to larger cell size, enhanced photosynthetic activity, increased total organic carbon content and improved glycerol production); Chlamydomonas reinhardtii [Fang 2012]
- physiological function (in transgenic plants overexpressing SBPase, photosynthetic rates are increased and in parallel an increase in sucrose and starch accumulation is evident. Total biomass and leaf area are increased in SBPase sense plants, and are reduced in SBPase antisense plants compared with wild-type. Under chilling stress, tomato plants with increased SBPase activity are more chilling tolerant due to reduced electrolyte leakage, increased photosynthetic capacity, and elevated RuBP regeneration rate and quantum efficiency of photosystem II); Solanum lycopersicum [Ding 2016]
- physiological function (methyl jasmonate and dark induce senescence in detached tomato leaves and concomitantly downregulate the expression and reduce SBPase activity. Mutagenesis of SBPase leads to senescence-associated characteristics in mutant plants, including loss of chlorophyll, repressed photosynthesis, increased membrane ion leakage, and enhanced transcript abundance of senescence-associated genes); Solanum lycopersicum [Ding 2018]
- physiological function (overexpression of BiBPase enhances growth, cell size, and photosynthetic O2 evolution, and coordinately upregulates enzymes in the Calvin Benson cycle including RuBisCO and fructose-1,6-bisphosphate aldolase. Overexpression downregulates enzymes in respiratory carbon metabolism including glucose-6-phosphate dehydrogenase. The content of glycogen is significantly reduced while the soluble carbohydrate content is increased); Synechococcus sp. [De Porcellinis 2018]
- physiological function (overexpression of SBPase and Rubisco in order to improve photosynthesis. An increase in SBPase and Rubisco contents by 82-102% and 20-30%, respectively, doesnot increase CO2 assimilation rate under the conditions of high irradiance and different CO2 partial pressures. Overproduction and antisense suppression of SBPase does not greatly affect CO2 assimiation at high CO2 concentration); Oryza sativa Japonica Group [Suzuki 2018]
- physiological function (the C3 cycle enzyme sedoheptulose-1,7 bisphosphatase exerts strong metabolic control over ribulose-5-phosphate regeneration at light saturation); Arabidopsis thaliana [Rosenthal 2011]

Expression:
- down-regulated (methyl jasmonate and dark induce senescence in detached tomato leaves and concomitantly downregulate the expression and reduce SBPase activity); Solanum lycopersicum [Ding 2018]
- in phytoplasma infected leaves (down-regulated); Morus alba [Ji 2009]

Localisation:
- recombinant enzyme was successfully expressed within Euglena gracilis chloroplasts; Synechococcus elongatus [Ogawa 2015]
- chloroplast; Triticum aestivum, Spinacia oleracea, Pisum sativum, Chlamydomonas reinhardtii, Synechococcus sp., Oryza sativa, Solanum lycopersicum [Woodrow 1982a, Cadet 1988a, Cadet 1988b, Marques 1987, Schurmann 1975, Woodrow 1982b, Wolosiuk 1982, Charles 1980, Breazeale 1978, Buchanan 1976, Laing 1981, Queiroz-Claret 1992, Schimkat 1990, Dunford 1998a, Raines 1992, Miyagawa 2001, Feng 2007a, Mano 2009, Ding 2018, Ding 2016]
- chloroplast (73-89% of total leaf SBPase is localized in the chloroplast); Oryza sativa [Feng 2007b]
- chloroplast (chloroplast stroma contains at least two enzyme species capable of hydrolysing sedoheptulose-1,7-bisphosphate, EC 3.1.3.37 and the chloroplast fructose 1,6-bisphosphatase); Spinacia oleracea [Ashton 1998]
- chloroplast (exclusively located in chloroplast); Pisum sativum [Anderson 1974]
- chloroplast (sedoheptulose bisphosphatase is located near thioredoxin m, but not near thioredoxin f, in chloroplast); Pisum sativum [Anderson 2008]
- chloroplast (stroma); Spinacia oleracea [Cadet 1987, Ashton 1998]
- chloroplast stroma; Arabidopsis thaliana, Chlamydomonas sp. W80, Nicotiana tabacum, Cucumis sativus [Tamoi 2005, Tamoi 2006, Lefebvre 2005, Wang 2011]
- chloroplast stroma (determination of localization of and distance between enzymes involved in the fixation of CO2, overview); Pisum sativum [Anderson 2005]
- cytosol; Phaeodactylum tricornutum, Thalassiosira pseudonana [Gruber 2009]
- thylakoid; Oryza sativa [Feng 2007a]

Source tissue:
- expression profile of the enzyme in plant tissues, no activity and expression in roots; Arabidopsis thaliana [Tamoi 2005]
- no enzyme activity in roots, CsSBP expresses only in green tissues of cucumber plants, real-time quantitative RT-PCR enzyme expression analysis, overview; Cucumis sativus [Wang 2011]
- flower; Arabidopsis thaliana [Tamoi 2005]
- fruit; Cucumis sativus [Wang 2011]
- guard cell; Nicotiana tabacum [Lawson 2008]
- leaf; Triticum aestivum, Spinacia oleracea, Pisum sativum, Zea mays, Arabidopsis thaliana, Nicotiana tabacum, Oryza sativa, Solanum lycopersicum [Woodrow 1982a, Cadet 1987, Marques 1987, Anderson 1974, Woodrow 1982b, Wolosiuk 1982, Nishizawa 1981, Wirtz 1982, Ashton 1998, Queiroz-Claret 1992, Schimkat 1990, Anderson 2005, Tamoi 2005, Lefebvre 2005, Feng 2007a, Lawson 2006, Feng 2007b, Anderson 2008, Lawson 2008, Mano 2009, Rosenthal 2011, Ding 2018]
- leaf (high enzyme level, CsSBP expression at the mRNA and protein level is the highest in mid-position leaves, medium in base position leaves, and the lowest in upper position leaves. The SBPase activity decreases successively as leaf position declines); Cucumis sativus [Wang 2011]
- leaf (in mature, fully expanded leaves, enzyme activity of transgenic plants is closely related with photosynthetic capacity, in youngest leaves, photosynthetic rates are close to or higher than those of wild type plants); Nicotiana tabacum [Olcer 2001]
- mesophyll; Nicotiana tabacum [Lawson 2008]
- silique (green); Arabidopsis thaliana [Tamoi 2005]
- stem; Arabidopsis thaliana, Cucumis sativus [Tamoi 2005, Wang 2011]

Post-translational modification:
- proteolytic modification (processing of 67 amino acids transit peptide); Spinacia oleracea [Seuter 2002]

Variants:
- a very low or virtually no activity of FBPase remains in the mutant DRHB1485; Synechocystis sp. [Yan 2008]
- antisense transgenic plants, in mature, fully expanded leaves, enzyme activity is closely related with photosynthetic capacity, in youngest leaves, photosynthetic rates are close to or higher than those of wild type plants, decreased enzymic activity also leads to reduction in carbohydrate levels, particularly in starch; Nicotiana tabacum [Olcer 2001]
- construction of transgenic Nicotiana tabacum plants overexpressing the Arabidopsis thaliana enzyme in the chloroplasts, the transgenic plants show increased enzyme activity and increased photosynthetic CO2 fixation leading to increased dry weight, succinate and starch accumulation compared to the wild-type plants, phenotype overview; Nicotiana tabacum, Arabidopsis thaliana [Lefebvre 2005]
- construction of transgenic Nicotiana tabacum plants overexpressing the Chlamydomonas enzyme in the chloroplasts, the transgenic plants show increased enzyme activity and increased photosynthetic CO2 fixation leading to increased dry weight, phenotype overview; Chlamydomonas sp. W80 [Tamoi 2006]
- construction of transgenic Nicotiana tabacum plants overexpressing the Chlamydomonas sp. W80 enzyme in the chloroplasts, the transgenic plants show increased enzyme activity and increased photosynthetic CO2 fixation leading to increased dry weight, phenotype overview; Nicotiana tabacum [Tamoi 2006]
- overexpression of bifunctional fructose-1,6-bisphosphatase/sedoheptulose-1,7-bisphosphatase (BiBPase) alters the carbon partitioning to extracellular carbohydrate. It induces carbohydrate partitioning which is significantly different from that in the wild-type and more towards extracellular carbohydrate and less towards glycogen. The activities of aldolase and ribulose-1,5-bisphosphate carboxylase/oxygenase (RuBisCO) are enhanced by overexpression of BiBPase compared to wild-type, while glucose 6-phosphate dehydrogenase activity is decreased. Overexpression of BiBPase leads to enhanced cell size and photosynthetic O2 evolution. Overexpression of BiBPase in Synechococcus sp. PCC 7002 confers faster growth under elevated [CO2] and light conditions, but not under conditions where the amount of either light or CO2 is limiting; Synechococcus sp. PCC 7002 [De Porcellinis 2018]
- D198A (inactive); Synechocystis sp. [Feng 2014]
- D200A (inactive); Synechocystis sp. [Feng 2014]
- D33A (inactive); Synechocystis sp. [Feng 2014]
- D97A (inactive); Synechocystis sp. [Feng 2014]
- E100A (inactive); Synechocystis sp. [Feng 2014]
- E225A (inactive); Synechocystis sp. [Feng 2014]
- E57A (inactive); Synechocystis sp. [Feng 2014]
- K134A (inactive); Synechocystis sp. [Feng 2014]
- K29A (the mutant shows increased activity compared to the wild type enzyme); Synechocystis sp. [Feng 2014]
- R176A (inactive); Synechocystis sp. [Feng 2014]
- R178G (the mutant shows very low activity compared to the wild type enzyme); Synechocystis sp. [Feng 2014]
- T102A (inactive); Synechocystis sp. [Feng 2014]
- Y131A (inactive); Synechocystis sp. [Feng 2014]

Subunits:
- three-dimensional structure analysis and comparison to the Synechocystis sp. PCC 6803 enzyme structure; Thermosynechococcus vestitus [Cotton 2015]
- x * 38000, enzyme plus His6-tag plus transit peptide, x * 35000, mature enzyme, deduced from gene sequence; Spinacia oleracea [Seuter 2002]
- x * 41600, recombinant enzyme, SDS-PAGE; Chlamydomonas sp. W80 [Tamoi 2005]
- x * 4172, calculated from sequence, x * 43000, SDS-PAGE of recombinant protein including His-tag; Chlamydomonas reinhardtii [Vira 2016]
- x * 42000, about, sequence calculation; Cucumis sativus [Wang 2011]
- x * 48000, SDS-PAGE; Synechocystis sp. [Sun 2012]
- dimer (2 * 35000, SDS-PAGE); Cyberlindnera jadinii, Spinacia oleracea [Pontremoli 1975, Traniello 1971, Cadet 1987]
- dimer (2 * 38000, SDS-PAGE); Zea mays [Nishizawa 1981]
- homotetramer (4 * 33000, SDS-PAGE); Bacillus methanolicus [Stolzenberger 2013]
- tetramer (crystallization data); Synechococcus sp. [Nakamura 2001]

Molecular weight:
- 132000 Da (gel filtration); Bacillus methanolicus [Stolzenberger 2013]
- 33000 Da (4 * 33000, SDS-PAGE); Bacillus methanolicus [Stolzenberger 2013]
- 35000 Da (2 * 35000, SDS-PAGE); Cyberlindnera jadinii, Spinacia oleracea [Pontremoli 1975, Traniello 1971, Cadet 1987]
- 35000 Da (x * 38000, enzyme plus His6-tag plus transit peptide, x * 35000, mature enzyme, deduced from gene sequence); Spinacia oleracea [Seuter 2002]
- 38000 Da (2 * 38000, SDS-PAGE); Zea mays [Nishizawa 1981]
- 38000 Da (x * 38000, enzyme plus His6-tag plus transit peptide, x * 35000, mature enzyme, deduced from gene sequence); Spinacia oleracea [Seuter 2002]
- 40000 Da (SDS-PAGE); Synechococcus sp. [Yabuta 2008]
- 41600 Da (x * 41600, recombinant enzyme, SDS-PAGE); Chlamydomonas sp. W80 [Tamoi 2005]
- 42000 Da (x * 42000, about, sequence calculation); Cucumis sativus [Wang 2011]
- 48000 Da (x * 48000, SDS-PAGE); Synechocystis sp. [Sun 2012]
- 56000 Da (gel filtration); Triticum aestivum [Woodrow 1982a]
- 66000 Da (gel filtration); Spinacia oleracea [Cadet 1987]
- 75000 Da (sucrose density gradient centrifugation); Cyberlindnera jadinii [Pontremoli 1975, Traniello 1971]

pH optimum:
- 6; Cyberlindnera jadinii [Pontremoli 1975]
- 7.8 (at 5 mM Mg2+); Spinacia oleracea [Schurmann 1975]
- 8 (assay at); Arabidopsis thaliana, Chlamydomonas sp. W80, Synechococcus sp. PCC 7002 [Tamoi 2005, De Porcellinis 2018]
- 8-9; Spinacia oleracea [Breazeale 1978]
- 8.2 (assay at); Cucumis sativus [Wang 2011]
- 8.2-8.5; Triticum aestivum [Woodrow 1982a]
- 8.3; Spinacia oleracea [Cadet 1988a, Seuter 2002]
- 8.5-9; Bacillus methanolicus [Stolzenberger 2013]

pH range:
- 7.6-9.2 (pH 7.6: about 45% of maximal activity, pH 9.2: about 75% of maximal activity); Spinacia oleracea [Breazeale 1978]

Temperature optimum:
- 25 °C (assay at); Cucumis sativus [Wang 2011]
- 30 °C (assay at); Synechococcus sp. PCC 7002 [De Porcellinis 2018]
- 55 °C; Bacillus methanolicus [Stolzenberger 2013]

pI:
- 6.17 (sequence calculation); Cucumis sativus [Wang 2011]

Stability:
- dialysis for 16 h with only minor loss in activity; Saccharomyces cerevisiae [Racker 1962]

Storage:
- -20°C, small loss of activity after several years; Saccharomyces cerevisiae [Racker 1962]

Oxidation stability:
- autooxidizable upon removal of reducing agents. The enzyme is activated when reduced by any of the thioredoxins; Spinacia oleracea [Cadet 1988b]
- under conditions that are likely to obtain in the stroma in the dark, the model predicts that approximately 99.1% of the enzyme will be in the inactive oxidized forms; Triticum aestivum [Woodrow 1984]
- upon transition from darkness to light, the enzyme shifts from an oxidized inactive form to a reduced active form; Spinacia oleracea [Queiroz-Claret 1992]

References:
[Racker 1962] Racker, E. Sedoheptulose-1,7-diphosphatase from yeast (1962), Methods Enzymol., 5, 270-276.
[Pontremoli 1975] Pontremoli, S.; Traniello, S. Fructose-1,6-diphosphatase and sedoheptulose-1,7-diphosphatase from Candida utilis (1975), Methods Enzymol., 42C, 347-353.
[Woodrow 1982a] Woodrow, I.E. Sedoheptulose-1,7-bisphosphatase from wheat chloroplasts (1982), Methods Enzymol., 90, 392-396.
[Traniello 1971] Traniello, S.; Calcagno, M.; Pontremoli, S. Fructose 1,6-diphosphatase and sedoheptulose 1,7-diphosphatase from Candida utilis: purification and properties (1971), Arch. Biochem. Biophys., 146, 603-610.
[Cadet 1987] Cadet, F.; Meunier, J.C.; Ferte, N. Isolation and purification of chloroplastic spinach (Spinacia oleracea) sedoheptulose-1,7-bisphosphatase (1987), Biochem. J., 241, 71-74.
[Cadet 1988a] Cadet, F.; Meunier, J.C. pH and kinetic studies of chloroplast sedoheptulose-1,7-bisphosphatase from spinach (Spinacia oleracea) (1988), Biochem. J., 253, 249-254.
[Cadet 1988b] Cadet, F.; Meunier, J.C. Spinach (Spinacia oleracea) chloroplast sedoheptulose-1,7-bisphosphatase. Activation and deactivation, and immunological relationship to fructose-1,6-bisphosphatase (1988), Biochem. J., 253, 243-248.
[Woodrow 1984] Woodrow, I.E.; Murphy, D.J.; Latzko, E. Regulation of stromal sedoheptulose 1,7-bisphosphatase activity by pH and Mg2+ concentration (1984), J. Biol. Chem., 259, 3791-3795.
[Marques 1987] Marques, I.A.; Ford, D.M.; Muschinek, G.; Anderson, L.E. Photosynthetic carbon metabolism in isolated pea chloroplasts: metabolite levels and enzyme activities (1987), Arch. Biochem. Biophys., 252, 458-466.
[Anderson 1974] Anderson, L.E. Activation of pea leaf chloroplast sedoheptulose 1,7-diphosphate phosphatase by light and dithiothreitol (1974), Biochem. Biophys. Res. Commun., 59, 907-913.
[Schurmann 1975] Schurmann, P.; Buchanan, B.B. Role of ferredoxin in the activation of sedoheptulose diphosphatase in isolated chloroplasts (1975), Biochim. Biophys. Acta, 376, 189-192.
[Woodrow 1983] Woodrow, I.E.; Murphy, D.J.; Walker, D.A. Regulation of photosynthetic carbon metabolism. The effect of inorganic phosphate on stromal sedoheptulose-1,7-bisphosphatase (1983), Eur. J. Biochem., 132, 121-123.
[Woodrow 1982b] Woodrow, I.E.; Walker, D.A. Activation of wheat chloroplast sedoheptulose bisphosphatase: a continuous spectrophotometric assay (1982), Arch. Biochem. Biophys., 216, 416-422.
[Wolosiuk 1982] Wolosiuk, R.A.; Hertig, C.M.; Nishizawa, A.N.; Buchanan, B.B. Enzyme regulation in C4 photosynthesis. Role of Ca2+ in thioredoxin-linked activation of sedoheptulose bisphosphatase from corn leaves (1982), FEBS Lett., 140, 31-35.
[Charles 1980] Charles, S.A.; Halliwell, B. Action of calcium ions on spinach (Spinacia oleracea) chloroplast fructose bisphosphatase and other enzymes of the Calvin cycle (1980), Biochem. J., 188, 775-779.
[Breazeale 1978] Breazeale, V.D.; Buchanan, B.B.; Wolosiuk, R.A. Chloroplast sedoheptulose 1,7-bisphosphatase: evidence for regulation by the ferredoxin/thioredoxin system (1978), Z. Naturforsch. C, 33, 521-528.
[Buchanan 1976] Buchanan, B.B.; Schurmann, P.; Wolosiuk, R.A. Appearance of sedoheptulose 1,7-diphosphatase activity on conversion of chloroplast fructose 1,6-diphosphatase from dimer form to monomer form (1976), Biochem. Biophys. Res. Commun., 69, 970-978.
[Laing 1981] Laing, W.A.; Stitt, M.; Heldt, H.W. Control of CO2 fixation. Changes in the activity of ribulosephosphate kinase and fructose- and sedoheptulose-bisphosphatase in chloroplasts (1981), Biochim. Biophys. Acta, 637, 348-359.
[Nishizawa 1981] Nishizawa, A.N.; Buchanan, B.B. Enzyme regulation in C4 photosynthesis. Purification and properties of thioredoxin-linked fructose bisphosphatase and sedoheptulose bisphosphatase from corn leaves (1981), J. Biol. Chem., 256, 6119-6126.
[Wirtz 1982] Wirtz, W.; Stitt, M.; Heldt, H.W. Light activation of Calvin cycle enzymes as measured in pea leaves (1982), FEBS Lett., 142, 223-226.
[Ashton 1998] Ashton, A.R. Sedoheptulose-1,7-bisphosphate phosphatase activity of chloroplast fructose-1,6-bisphosphatase: identification of enzymes hydrolysing fructose-1,6-bisphosphate and sedoheptulose-1,7-bisphosphate in stromal extracts from chloroplasts of spinach (Spinacia oleracea) (1998), Aust. J. Plant Physiol., 25, 531-537.
[Queiroz-Claret 1992] Queiroz-Claret, C.; Meunier, J.C. Action of ferrous ions on sedoheptulose bisphosphatase of spinach chloroplasts (1992), Phytochemistry, 31, 751-754.
[Schimkat 1990] Schimkat, D.; Heineke, D.; Heldt, H.W. Regulation of sedoheptulose-1,7-bisphosphatase by sedoheptulose-7-phosphate and glycerate, and of fructose-1,6-bisphosphatase by glycerate in spinach chloroplasts (1990), Planta, 181, 97-103.
[Dunford 1998a] Dunford, R.P.; Durrant, M.C.; Catley, M.A.; Dyer, T.A. Location of the redox-active cysteines in chloroplast sedoheptulose-1,7-bisphosphatase indicates that its allosteric regulation is similar but not identical to that of fructose-1,6-bisphosphatase (1998), Photosynth. Res., 58, 221-230.
[Raines 1992] Raines, C.A.; Lloyd, J.C.; Willingham, N.M.; Potts, S.; Dyer, T.A. cDNA and gene sequences of wheat chloroplast sedoheptulose-1,7-bisphosphatase reveal homology with fructose-1,6-bisphosphatases (1992), Eur. J. Biochem., 205, 1053-1059.
[Nakamura 2001] Nakamura, Y.; Tada, T.; Wada, K.; Kinoshita, T.; Tamoi, M.; Shigeoka, S.; Nishimura, K. Purification, crystallization and preliminary X-ray diffraction analysis of the fructose-1,6-/sedoheptulose-1,7-bisphosphatase of Synechococcus PCC 7942 (2001), Acta Crystallogr. Sect. D, 57, 454-456.
[Seuter 2002] Seuter, A.; Busch, M.; Hain, R. Overexpression of the potential herbicide target sedoheptulose-1,7-bisphosphatase from Spinacia oleracea in transgenic tobacco (2002), Mol. Breed., 9, 53-61.
[Miyagawa 2001] Miyagawa, Y.; Tamoi, M.; Shigeoka, S. Overexpression of a cyanobacterial fructose-1,6-/sedoheptulose-1,7-bisphosphatase in tobacco enhances photosynthesis and growth (2001), Nat. Biotechnol., 19, 965-969.
[Olcer 2001] Olcer, H.; Lloyd, J.C.; Raines, C.A. Photosynthetic capacity is differentially affected by reductions in sedoheptulose-1,7-bisphosphatase activity during leaf development in transgenic tobacco plants (2001), Plant Physiol., 125, 982-989.
[Anderson 2005] Anderson, L.E.; Gatla, N.; Carol, A.A. Enzyme co-localization in pea leaf chloroplasts: glyceraldehyde-3-P dehydrogenase, triose-P isomerase, aldolase and sedoheptulose bisphosphatase (2005), Photosynth. Res., 83, 317-328.
[Tamoi 2005] Tamoi, M.; Nagaoka, M.; Shigeoka, S. Immunological properties of sedoheptulose-1,7-bisphosphatase from Chlamydomonas sp. W80 (2005), Biosci. Biotechnol. Biochem., 69, 848-851.
[Tamoi 2006] Tamoi, M.; Nagaoka, M.; Miyagawa, Y.; Shigeoka, S. Contribution of fructose-1,6-bisphosphatase and sedoheptulose-1,7-bisphosphatase to the photosynthetic rate and carbon flow in the calvin cycle in transgenic plants (2006), Plant Cell Physiol., 47, 380-390.
[Lefebvre 2005] Lefebvre, S.; Lawson, T.; Zakhleniuk, O.V.; Lloyd, J.C.; Raines, C.A.; Fryer, M. Increased sedoheptulose-1,7-bisphosphatase activity in transgenic tobacco plants stimulates photosynthesis and growth from an early stage in development (2005), Plant Physiol., 138, 451-460.
[Feng 2007a] Feng, L.; Han, Y.; Liu, G.; An, B.; Yang, J.; Yang, G.; Li, Y.; Zhu, Y. Overexpression of sedoheptulose-1,7-bisphosphatase enhances photosynthesis and growth under salt stress in transgenic rice plants (2007), Funct. Plant Biol., 34, 822-834.
[Lawson 2006] Lawson, T.; Bryant, B.; Lefebvre, S.; Lloyd, J.C.; Raines, C.A. Decreased SBPase activity alters growth and development in transgenic tobacco plants (2006), Plant Cell Environ., 29, 48-58.
[Feng 2007b] Feng, L.; Wang, K.; Li, Y.; Tan, Y.; Kong, J.; Li, H.; Li, Y.; Zhu, Y. Overexpression of SBPase enhances photosynthesis against high temperature stress in transgenic rice plants (2007), Plant Cell Rep., 26, 1635-1646.
[Anderson 2008] Anderson, L.E.; Fadowole, D.; Reyes, B.A.; Carol, A.A. Distribution of thioredoxins f and m with respect to seven light-activated enzymes and three redox-insensitive proteins in pea leaf chloroplasts (2008), Plant Sci., 174, 432-445.
[Yabuta 2008] Yabuta, Y.; Tamoi, M.; Yamamoto, K.; Tomizawa, K.; Yokota, A.; Shigeoka, S. Molecular design of photosynthesis-elevated chloroplasts for mass accumulation of a foreign protein (2008), Plant Cell Physiol., 49, 375-385.
[Yan 2008] Yan, C.; Xu, X. Bifunctional enzyme FBPase/SBPase is essential for photoautotrophic growth in cyanobacterium Synechocystis sp. PCC 6803 (2008), Prog. Nat. Sci., 18, 149-153.
[Gruber 2009] Gruber, A.; Weber, T.; Bartulos, C.R.; Vugrinec, S.; Kroth, P.G. Intracellular distribution of the reductive and oxidative pentose phosphate pathways in two diatoms (2009), J. Basic Microbiol., 49, 58-72.
[Lawson 2008] Lawson, T.; Lefebvre, S.; Baker, N.R.; Morison, J.I.; Raines, C.A. Reductions in mesophyll and guard cell photosynthesis impact on the control of stomatal responses to light and CO2 (2008), J. Exp. Bot., 59, 3609-3619.
[Mano 2009] Mano, J.; Miyatake, F.; Hiraoka, E.; Tamoi, M. Evaluation of the toxicity of stress-related aldehydes to photosynthesis in chloroplasts (2009), Planta, 230, 639-648.
[Ji 2009] Ji, X.; Gai, Y.; Zheng, C.; Mu, Z. Comparative proteomic analysis provides new insights into mulberry dwarf responses in mulberry (Morus alba L.) (2009), Proteomics, 9, 5328-5339.
[Rosenthal 2011] Rosenthal, D.M.; Locke, A.M.; Khozaei, M.; Raines, C.A.; Long, S.P.; Ort, D.R. Over-expressing the C3 photosynthesis cycle enzyme Sedoheptulose-1-7 bisphosphatase improves photosynthetic carbon gain and yield under fully open air CO2 fumigation (FACE) (2011), BMC Plant Biol., 11, 123.
[Wang 2011] Wang, M.; Bi, H.; Liu, P.; Ai, X. Molecular cloning and expression analysis of the gene encoding sedoheptulose-1,7-bisphosphatase from Cucumis sativus (2011), Sci. Hortic., 129, 414-420.
[Feng 2014] Feng, L.; Sun, Y.; Deng, H.; Li, D.; Wan, J.; Wang, X.; Wang, W.; Liao, X.; Ren, Y.; Hu, X. Structural and biochemical characterization of fructose-1,6/sedoheptulose-1,7-bisphosphatase from the cyanobacterium Synechocystis strain 6803 (2014), FEBS J., 281, 916-926.
[Stolzenberger 2013] Stolzenberger, J.; Lindner, S.N.; Persicke, M.; Brautaset, T.; Wendisch, V.F. Characterization of fructose 1,6-bisphosphatase and sedoheptulose 1,7-bisphosphatase from the facultative ribulose monophosphate cycle methylotroph Bacillus methanolicus (2013), J. Bacteriol., 195, 5112-5122.
[Fang 2012] Fang, L.; Lin, H.X.; Low, C.S.; Wu, M.H.; Chow, Y.; Lee, Y.K. Expression of the Chlamydomonas reinhardtii sedoheptulose-1,7-bisphosphatase in Dunaliella bardawil leads to enhanced photosynthesis and increased glycerol production (2012), Plant Biotechnol. J., 10, 1129-1135.
[Sun 2012] Sun, Y.; Liao, X.; Li, D.; Feng, L.; Li, J.; Wang, X.; Jin, J.; Yi, F.; Zhou, L.; Wan, J. Study on the interaction between cyanobacteria FBP/SBPase and metal ions (2012), Spectrochim. Acta A. Mol. Biomol. Spectrosc., 89, 337-344.
[Cotton 2015] Cotton, C.; Kabasakal, B.; Miah, N.; Murray, J. Structure of the dual-function fructose-1,6/sedoheptulose-1,7-bisphosphatase from Thermosynechococcus elongatus bound with sedoheptulose-7-phosphate (2015), Acta Crystallogr. Sect. F, 71, 1341-1345 .
[Ogawa 2015] Ogawa, T.; Tamoi, M.; Kimura, A.; Mine, A.; Sakuyama, H.; Yoshida, E.; Maruta, T.; Suzuki, K.; Ishikawa, T.; Shigeoka, S. Enhancement of photosynthetic capacity in Euglena gracilis by expression of cyanobacterial fructose-1,6-/sedoheptulose-1,7-bisphosphatase leads to increases in biomass and wax ester production (2015), Biotechnol. Biofuels, 8, 80 .
[Ding 2018] Ding, F.; Wang, M.; Zhang, S. Sedoheptulose-1,7-bisphosphatase is involved in methyl jasmonate- and dark-induced leaf senescence in tomato plants (2018), Int. J. Mol. Sci., 19, 3673 .
[De Porcellinis 2018] De Porcellinis, A.J.; Noergaard, H.; Brey, L.M.F.; Erstad, S.M.; Jones, P.R.; Heazlewood, J.L.; Sakuragi, Y. Overexpression of bifunctional fructose-1,6-bisphosphatase/sedoheptulose-1,7-bisphosphatase leads to enhanced photosynthesis and global reprogramming of carbon metabolism in Synechococcus sp. PCC 7002 (2018), Metab. Eng., 47, 170-183 .
[Simkin 2017] Simkin, A.J.; Lopez-Calcagno, P.E.; Davey, P.A.; Headland, L.R.; Lawson, T.; Timm, S.; Bauwe, H.; Raines, C.A. Simultaneous stimulation of sedoheptulose 1,7-bisphosphatase, fructose 1,6-bisphophate aldolase and the photorespiratory glycine decarboxylase-H protein increases CO2 assimilation, vegetative biomass and seed yield in Arabidopsis (2017), Plant Biotechnol. J., 15, 805-816 .
[Vira 2016] Vira, C.; Prakash, G.; Rathod, J.P.; Lali, A.M. Cloning, expression, and purification of Chlamydomonas reinhardtii CC-503 sedoheptulose 1,7-bisphosphatase in Escherichia coli (2016), Prep. Biochem. Biotechnol., 46, 810-814 .
[Ding 2016] Ding, F.; Wang, M.; Zhang, S.; Ai, X. Changes in SBPase activity influence photosynthetic capacity, growth, and tolerance to chilling stress in transgenic tomato plants (2016), Sci. Rep., 6, 32741 .
[Suzuki 2018] Suzuki, Y.; Wada, S.; Kondo, E.; Yamori, W.; Makino, A. Effects of co-overproduction of sedoheptulose-1,7-bisphosphatase and Rubisco on photosynthesis in rice (2018), Soil Sci. Plant Nutr., 65, 36-40 .